Hdac11 (MGI:MGI:2385252)
Organism: Mus musculus
Type: Gene Ontology causal activity model

Annotated activities:
- Hdac11 has protein binding; input Gsc [physical interaction: PMID 17568773]